LINC00092 (Homo sapiens): relations recorded in Comparative Toxicogenomics Database

LINC00092 is affected by benzo[a]pyrene [PMID 27901495]; propofol [PMID 35238236]; triclosan [PMID 30510588].